# 2-furoyl-CoA dehydrogenase 2Fe-2S iron sulfur subunit
KEGG ortholog K16879
Symbol: hmfC
EC: 1.3.99.8

[Reactions catalysed]
  2-Furoyl-CoA + Acceptor + H2O <=> S-(5-Hydroxy-2-furoyl)-CoA + Reduced acceptor (R02987)

[Pathways]
  Furfural degradation (map00365)
  Metabolic pathways (map01100)
  Microbial metabolism in diverse environments (map01120)

[Functional classification]
  Enzymes > 1. Oxidoreductases > 1.3  Acting on the CH-CH group of donors > 1.3.99  With unknown physiological acceptors > 1.3.99.8  2-furoyl-CoA dehydrogenase

[Cross-references]
  GO: 0047542

[References]
  Koopman F et al. Identification and characterization of the furfural and 5-(hydroxymethyl)furfural degradation pathways of Cupriavidus basilensis HMF14. Proc Natl Acad Sci U S A 107:4919-24 (2010) PMID:20194784
